Organism: Streptococcus mutans UA159
Source: RegPrecise 3
Regulator type: Transcription factor
Regulation mode: repressor
Size: 14 genes in 3 operons
Method: comparative genomics reconstruction; positions are relative to the first gene's start codon

Regulated operons:
Operon purC-purL-SMU.31-purF-SMU.33-purM-purN-SMU.36-purH
  Sites: AAATGCGAACGAT at -109 (score 4.8); AAAGGCGAACAAT at -16 (score 4.7)
  purC (SMU.29): Phosphoribosylaminoimidazole-succinocarboxamide synthase (EC 6.3.2.6)
  purL (SMU.30): Phosphoribosylformylglycinamidine synthase, synthetase subunit (EC 6.3.5.3) / Phosphoribosylformylglycinamidine synthase, glutamine amidotransferase subunit (EC 6.3.5.3)
  SMU.31: DNA alkylation repair enzyme
  purF (SMU.32): Amidophosphoribosyltransferase (EC 2.4.2.14)
  SMU.33: Hypothetical protein
  purM (SMU.34): Phosphoribosylformylglycinamidine cyclo-ligase (EC 6.3.3.1)
  purN (SMU.35): Phosphoribosylglycinamide formyltransferase (EC 2.1.2.2)
  SMU.36: Hypothetical protein
  purH (SMU.37): IMP cyclohydrolase (EC 3.5.4.10) / Phosphoribosylaminoimidazolecarboxamide formyltransferase (EC 2.1.2.3)
Operon fhs
  Site: AAATCCGAACATT at -90 (score 5.1)
  fhs (SMU.1073): Formate--tetrahydrofolate ligase (EC 6.3.4.3)
Operon purD-carB2-purE-purK
  Site: ACTCCCGAACAAA at -122 (score 3.5)
  purD (SMU.48): Phosphoribosylamine--glycine ligase (EC 6.3.4.13)
  carB2 (SMU.49): Carbamoyl-phosphate synthase large subunit (EC 6.3.5.5) paralog
  purE (SMU.50): Phosphoribosylaminoimidazole carboxylase catalytic subunit (EC 4.1.1.21)
  purK (SMU.51): Phosphoribosylaminoimidazole carboxylase ATPase subunit (EC 4.1.1.21)

Regulon: PurR regulon
Biological process: Purine metabolism
Effector: 5-phosphoribosyl 1-pyrophosphate
Regulator family: PurR
Regulator locus tag: SMU.356
Regulog: PurR - Streptococcaceae
